OptFlux repository model iFap484: Psicoselysine
Organism: Faecalibacterium prausnitzii
1 reaction and 1 gene.

reaction | equation | compartment | EC | gene rule | PMID
psicoselysine transport via proton symport (periplasm) | H+ [extraorganism] + psicoselysine_C12H25N2O7 [extraorganism] -> H+ [cytosol] + psicoselysine_C12H25N2O7 [cytosol] | several | - | FAEPRAA2165_01096 | -